Curated chemical-gene interactions, Comparative Toxicogenomics Database
Organism: organism not stated

Interactions in context:
- NTS protein results in increased abundance of the compound (PMID 6682440)

Compound: Homovanillic Acid (MeSH D006719)
